Relations of Homo sapiens KRAS in PhosphoSitePlus, through Pathway Commons

KRAS has its phosphorylation controlled by PRKACA [PMID 16483930, 18182391, 18458061, 20802526, 25713064, 27791178 and 3 more]; PRKCA [PMID 3546293, 11585916, 12151388, 16043511, 16483930, 18182391 and 7 more]; PRKCQ [PMID 9436858, 11585916, 16483930, 18182391, 18458061, 20802526 and 10 more]; SRC [PMID 20860994, 22322096, 25884760, 26854235, 30644389, 34725361].
KRAS has its state changed by SRC [PMID 1604323, 1708307, 7542586, 7898932, 8125934, 8223433 and 82 more].